Candidate Homo sapiens genes, from OCR of the figure and alias matching: CRP, CD4, LPP

Caption: (Color online) A schematic overview of the indices of mindfulness and anxiety demonstrating their inverse relationship. A stressor in an anxious situation enhances the activity of the amygdala, the center of emotional reactions that trigger the hypothalamic–pituitary–adrenal (HPA) pathway. This hyperactive HPA axis leads to a cascade of reactions on different human characteristics mediated by the sympathetic nervous system. The immunological reactions show a decrease in salivary IgA, decrease in CD4+ T lymphocyte count/activity, increase in levels of tumor necrosis factor alpha (TNF-α), Interleukin-8 (IL-8), and C-reactive protein (CRP)), while endocrine reactions exhibit an increase in cortisol hormone levels. Electrophysiological effects are evident in the rise in late positive potential (LPP) amplitude in response to threatening visual stimuli, stronger delta–beta coherence, higher gamma power and a decrease in heart rate variability (HRV). In genetic effects, an increase in nuclear factor-kB (NF-kB) level and a decrease in telomerase activity are often observed. Behaviorally, anxiety impairs executive function. Conversely, mindfulness is proposed to act in the opposite direction to this with a cascade of reactions in response to a stressor mediated by the parasympathetic nervous system. Psychologically, chronic exposure to stress may lead to the more stable trait of anxiety, while the practice of mindfulness meditation may alter the mindfulness trait, suggesting a plastic nature of both traits which may be enhanced by continuous accumulation of these states. Neuroanatomically, emotion regulation is principally governed by functional interaction between amygdala and prefrontal cortex (PFC) regions, which are respectively involved in monitoring emotional reactions and higher order cognitive functions. It is proposed that mindfulness-related skills facilitate better emotion regulation strategies, such as by alleviating worry and rumination and enhancing acceptance and reappraisal abilities. This proposed schematic overview was adapted from concepts mentioned relating to the measurement indices (blue arrow: activity contributed by mindfulness, dark red arrow: activity contributed by anxiety, upward arrow: increase in activity, and downward arrow: decrease in activity).
Paper: Indices of association between anxiety and mindfulness: a guide for future mindfulness studies. Satish Jaiswal, et al. Personal Neurosci. 2019;2:e9. PMC7219893, F1
Pathway figure: (Color online) A schematic overview of the indices of mindfulness and anxiety demonstrating their inverse relationship
